Organism: Homo sapiens

Regulation collected from pathway and interaction resources:
1. MAPK1 (Mitogen-activated protein kinase 1) acts on [this gene product] [SIGNOR, iPTMnet; PMID 22028470]
2. Phosphorylation at Ser113 by MAPK1 [SIGNOR; PMID 22028470]
3. Phosphorylation at Ser195 by MAPK1 [SIGNOR; PMID 22028470]
4. Binding partners, no direction known: CDC42 [HINT, HPRD, HuRI, IntAct, Lit-BM-17, SPIKE; PMID 35271311, 16189514, 20936779, 21988832, 25416956]; FHL3 [HPRD, SPIKE; PMID 16189514]; KRTAP4-12 [HPRD, SPIKE; PMID 16189514, 16713569]; MAPKAP1 [HPRD, InnateDB, SPIKE; PMID 16189514]; PLSCR1 [HPRD, SPIKE; PMID 16189514, 16713569]; RBPMS [HPRD, SPIKE; PMID 16189514, 16713569]

Intercellular roles and location: extracellular, intracellular

Target: CDC42EP1
Identifier: Q00587
Protein name: Cdc42 effector protein 1